microRNA: hsa-miR-663a
Species: Homo sapiens
Database: miRTarBase
Content: experimentally tested microRNA to target interactions; genes are those of the organism named

Repressed targets with strong evidence (17):
- CDK1 (cyclin dependent kinase 1): Western blot;Other; PMID 20514450
- PLOD3 (procollagen-lysine,2-oxoglutarate 5-dioxygenase 3): Immunofluorescence, Luciferase reporter assay, Microarray, qRT-PCR, Western blot; PMID 27233793
- BCL2L14 (BCL2 like 14): Luciferase reporter assay, Western blotting, qRT-PCR; PMID 31815358
- FHL3 (four and a half LIM domains 3): Luciferase reporter assay, Western blotting, qRT-PCR; PMID 33000682
- APC (APC regulator of Wnt signaling pathway): Immunoblot, Luciferase reporter assay, Microarray, qRT-PCR, Alizarin red S staining (site CGGGG); PMID 24642258
- CXCR4 (C-X-C motif chemokine receptor 4): Western blot; PMID 28061765
- TGFB1 (transforming growth factor beta 1): Luciferase reporter assay, Western blot; Luciferase reporter assay, qRT-PCR, Western blot (site GGTCCCGCCCCGCCCCGCCCCGCC, CCCCACCCCGCCCCGCCCCC); Luciferase reporter assay, Western blot, qRT-PCR; PMID 22393947, 27624777, 31572558
- PIK3CD (phosphatidylinositol-4,5-bisphosphate 3-kinase catalytic subunit delta): Immunohistochemistry, Luciferase reporter assay, Microarray, qRT-PCR, Western blot (site UUCUUCCCAGGCCUCCCGCCA, UUCUUCCCAGGCCUGCGCGGA); PMID 24523440
- TP53 (tumor protein p53): Luciferase reporter assay (site AGGGUCAGUCUACCUCCCGCCA, AGCCUCAGUCUACCUGGCCGGA); PMID 27105517
- HRAS (HRas proto-oncogene, GTPase): Luciferase reporter assay, qRT-PCR, Western blot; PMID 23953123
- JUND (JunD proto-oncogene, AP-1 transcription factor subunit): Luciferase reporter assay, Microarray, qRT-PCR, Western blot (site CCCCGCC, CGGGCGC); Luciferase reporter assay, Western blot (site CCCCGCC,  CGGGCGC); PMID 20622002, 27184257
- JUNB (JunB proto-oncogene, AP-1 transcription factor subunit): Luciferase reporter assay, Microarray, qRT-PCR, Western blot (site CCCCGCC, CCGGCGG); Luciferase reporter assay, qRT-PCR, Western blot (site UCGCGGCGGAGCUGGCCCCGCCG); PMID 20622002, 24014830
- EEF1A2 (eukaryotic translation elongation factor 1 alpha 2): Luciferase reporter assay, Western blot, qRT-PCR; PMID 23695020
- CDKN1A (cyclin dependent kinase inhibitor 1A): Luciferase reporter assay (site AUACCCUGGCCGCCCCCUGCCC, GGGGUCCUGGAGCAGACCACCCCGCCU); PMID 27105517
- HSPG2 (heparan sulfate proteoglycan 2): Luciferase reporter assay (site CCAGCACUGAUAGGGCCCCGCCC, GCCCCGCCCACCGGGCCCCGCCC); PMID 23436656
- TCEAL1 (transcription elongation factor A like 1): Luciferase reporter assay (site AUACCCUGGCCGCCCCCUGCCC, AUACCCUGGCCGCCGGGACGGC); PMID 22249270
- MYL9 (myosin light chain 9): Luciferase reporter assay, qRT-PCR, Western blot (site CCUGACACCCCAGCCCCCGCCA); PMID 24014830

Weak evidence from HITS-CLIP, PMID 19536157 (12):
PRX, C3orf36, THBS2, PTGR2, HRNR, GMDS, UNC13A, PIAS4, CYTH2, VASP, VPS8, VPS18

Weak evidence from HITS-CLIP, PMID 23313552 (3):
- ZNF154 (zinc finger protein 154)
- PRSS22 (serine protease 22)
- NKRF (NFKB repressing factor)

Weak evidence from HITS-CLIP, PMID 23824327 (9):
CDH7, DHTKD1, HEXA, KLLN, PTCHD1, RESF1, SLC1A2, ZNF451, ZNF556

Weak evidence from Microarray, qRT-PCR, PMID 21378144 (5):
CEBPB FOSB KLF4 NAV2 SLC7A5

Weak evidence from PAR-CLIP, PMID 20371350 (8):
- AFG1L (AFG1 like ATPase)
- ANKRD52 (ankyrin repeat domain 52)
- AP5Z1 (adaptor related protein complex 5 subunit zeta 1)
- CTTN (cortactin)
- FSCN1 (fascin actin-bundling protein 1)
- FXN (frataxin)
- MARVELD1 (MARVEL domain containing 1)
- RGS5 (regulator of G protein signaling 5)

Weak evidence from PAR-CLIP, PMID 21572407 (1):
EVI5L

Weak evidence from PAR-CLIP, PMID 22012620 (2):
- SIGLEC12 (sialic acid binding Ig like lectin 12)
- SPRING1 (SREBF pathway regulator in golgi 1)

Weak evidence from PAR-CLIP, PMID 22100165 (2):
PSMG1, XPO6

Weak evidence from PAR-CLIP, PMID 22291592 (2):
- NKX2-5 (NK2 homeobox 5)
- PDE4C (phosphodiesterase 4C)

Weak evidence from PAR-CLIP, PMID 23446348 (3):
DDI2, PDRG1, TRIM59

Weak evidence from PAR-CLIP, PMID 23592263 (44):
- ARHGAP31 (Rho GTPase activating protein 31)
- ASB6 (ankyrin repeat and SOCS box containing 6)
- BARHL1 (BarH like homeobox 1)
- CALR (calreticulin)
- CLCN7 (Cl-/H+ antiporter 7)
- CTDNEP1 (CTD nuclear envelope phosphatase 1)
- DPF1 (double PHD fingers 1)
- GNAI2 (G protein subunit alpha i2)
- GPR20 (G protein-coupled receptor 20)
- GRB2 (growth factor receptor bound protein 2)
- H2AX (H2A.X variant histone)
- HOXB8 (homeobox B8)
- INO80E (INO80 complex subunit E)
- JADE2 (jade family PHD finger 2)
- KHSRP (KH-type splicing regulatory protein)
- LHFPL3 (LHFPL tetraspan subfamily member 3)
- MYADM (myeloid associated differentiation marker)
- NACC1 (nucleus accumbens associated 1)
- NEUROD2 (neuronal differentiation 2)
- NRGN (neurogranin)
- OTUB1 (OTU deubiquitinase, ubiquitin aldehyde binding 1)
- PACSIN1 (protein kinase C and casein kinase substrate in neurons 1)
- PCSK4 (proprotein convertase subtilisin/kexin type 4)
- PDZD4 (PDZ domain containing 4)
- POFUT2 (protein O-fucosyltransferase 2)
- POU3F1 (POU class 3 homeobox 1)
- RAB11B (RAB11B, member RAS oncogene family)
- RTN4R (reticulon 4 receptor)
- SACK1H (scaffolding CK1 anchoring protein H)
- SCAMP4 (secretory carrier membrane protein 4)
- SDF4 (stromal cell derived factor 4)
- SEMA3F (semaphorin 3F)
- SIPA1 (signal-induced proliferation-associated 1)
- SLC47A1 (solute carrier family 47 member 1)
- SPRY4 (sprouty RTK signaling antagonist 4)
- SRCIN1 (SRC kinase signaling inhibitor 1)
- STMN3 (stathmin 3)
- SYNGR1 (synaptogyrin 1)
- TACC3 (transforming acidic coiled-coil containing protein 3)
- THSD4 (thrombospondin type 1 domain containing 4)
- TOR4A (torsin family 4 member A)
- UNK (unk zinc finger)
- VAV3 (vav guanine nucleotide exchange factor 3)
- VGF (VGF nerve growth factor inducible)

Weak evidence from PAR-CLIP, PMID 24398324 (3):
PCGF3, SLC10A7, ZNF385A

Weak evidence from PAR-CLIP, PMID 26701625 (28):
GIGYF1, MAFK, ARHGAP39, SFN, AKT1S1, ABL1, RPL28, WBP2, ZNF516, GATAD2A, DUSP14, SBK1, CENPO, C10orf95, SKI, NPW, CSK, MTSS2, PEX26, ZCCHC3, ARHGDIA, ZNF787, MRPL44, SBF1, SLC2A4RG,
TOMM40, ARL8A, PBX2

Weak evidence from PAR-CLIP, PMID 27292025 (7):
MNT PGAP1 POGLUT3 ATL2 RHOB MICAL2 IDE
